Candidate Homo sapiens genes, from OCR of the figure and alias matching: RO60, RAN, RNASEL

Caption: Potential biogenesis pathway of YRNAs and YsRNAs. YRNAs are transcribed from chromosome 7q36 by RNA polymerase III. Next, they are combined with La proteins and Ro60 in the nucleus. Finally, these YRNAs are transported into the cytoplasm with La proteins and Ro60s. There they are distinguished to carry different functions or to be processed further into YRNA-derived fragments [,,,,,,,,,].
Paper: YRNAs and YRNA-Derived Fragments as New Players in Cancer Research and Their Potential Role in Diagnostics. Kacper Guglas, et al. Int J Mol Sci. 2020 Aug;21(16):5682. PMC7460810, F1
Pathway figure: Biogenesis pathway of YRNAs and YsRNAs
